MNXR185561: reaction in the MetaNetX namespace

Reaction: L-gulono-1,4-lactone (MNXM1105120) + 2 an oxidized c-type cytochrome (MNXM230) = 3 H(+) (MNXM1) + 2 Cytochromes-C-Reduced (MNXM537) + L-ascorbate (MNXM727871)
Mass and charge balanced.

The same reaction in each source database:
- ModelSEED rxn44140: L-Gulonolactone + 2 Cytochromes-C-Oxidized = L-Ascorbate + 3 H+ + 2 Cytochromes-C-Reduced
